KDM7A-DT (Homo sapiens): relations recorded in Comparative Toxicogenomics Database
Gene-to-gene relations here were derived automatically, often by joining two papers through a shared chemical. They need not mean that one gene acts on the other.

KDM7A-DT changes the state of IL1B [PMID 34773593]; IL6 [PMID 34773593]; TNF [PMID 34773593].
KDM7A-DT controls expression of BAX [PMID 34773593]; MIR134 [PMID 34773593]; PCNA [PMID 34773593].
KDM7A-DT is affected by Lactic Acid [PMID 30851411]; N-methyl-4-phenylpyridinium [PMID 34773593]; bisphenol A [PMID 31601247, 31715268, 36232920]; cisplatin [PMID 27392435]; methylisothiazolinone [PMID 31629900]; valproic acid [PMID 29154799].